MNXR103657: RE2360

Reaction: acetyl-CoA (MNXM1104266) + leukotriene E4 (MNXM162503) + H(+) (MNXM1) = N-acetyl-leukotriene E4 (MNXM1371978) + CoA (MNXM727276)
Mass and charge balanced.
Compounds:
- acetyl-CoA (MNXM1104266; chebi:57288), C23H34N7O17P3S, charge -4, SMILES CC(=O)SCCNC(=O)CCNC(=O)[C@H](O)C(C)(C)COP(=O)([O-])OP(=O)([O-])OC[C@H]1O[C@@H](N2C=NC3=C2N=CN=C3N)[C@H](O)[C@@H]1OP(=O)([O-])[O-]
- leukotriene E4 (MNXM162503; chebi:57462), C23H36NO5S, charge -1, SMILES CCCCC/C=C\C/C=C\C=C\C=C\[C@@H](SC[C@H]([NH3+])C(=O)[O-])[C@@H](O)CCCC(=O)[O-]
- H(+) (MNXM1; mnx:PROTON), H, charge 1, SMILES [H+]
- N-acetyl-leukotriene E4 (MNXM1371978; biggM:CE4936), C25H39NO6S, charge 0, SMILES CCCCC/C=C\C/C=C\C=C\C=C\[C@@H](SC[C@H](NC(C)=O)C(=O)O)[C@@H](O)CCCC(=O)O
- CoA (MNXM727276; chebi:57287), C21H32N7O16P3S, charge -4, SMILES CC(C)(COP(=O)([O-])OP(=O)([O-])OC[C@H]1O[C@@H](N2C=NC3=C2N=CN=C3N)[C@H](O)[C@@H]1OP(=O)([O-])[O-])[C@@H](O)C(=O)NCCC(=O)NCCS

The same reaction in each source database:
- BiGG RE2360C (RE2360): Coenzyme A + H+ + N-acetyl-leukotriene E4 = Acetyl-CoA + Leukotriene E4 cytosol
- BiGG RE2360N (RE2360): Coenzyme A + H+ + N-acetyl-leukotriene E4 = Acetyl-CoA + Leukotriene E4 cytosol
